zinc finger protein CONSTANS
KEGG ortholog K12135
Symbol: CO

## Pathways
Circadian rhythm - plant (map04712)

## Genes in model organisms
Arabidopsis thaliana (thale cress): COL2, CO, COL1

## References
Suarez-Lopez P et al. CONSTANS mediates between the circadian clock and the control of flowering in Arabidopsis. Nature 410:1116-20 (2001) PMID:11323677
Putterill J et al. The CONSTANS gene of Arabidopsis promotes flowering and encodes a protein showing similarities to zinc finger transcription factors. Cell 80:847-57 (1995) PMID:7697715
